Pathway figure: Most significantly relevant pathways and highly linked molecules relevant to the merged bionetwork
Paper: Cytokine Imbalance as a Common Mechanism in Both Psoriasis and Rheumatoid Arthritis. Yong Tan, et al. Mediators Inflamm. 2017;2017:2405291. PMC5296610, Figure 4
Possible Homo sapiens genes, matched automatically to the figure's text: CP, ESPN, FAS, TRB, CNR2, NES, NNMT

Caption: The most significantly relevant pathways and highly linked molecules relevant to the merged bionetwork. In the network, molecules are represented as nodes, and the biological relationship between two nodes is represented as a line. Red symbols represent upregulated DEGs; green symbols represent downregulated DEGs. Yellow symbols indicate the highly linked molecules and signaling pathways from the Ingenuity Knowledge Database. “CP” is an abbreviation of “canonical pathway,” which represents signaling pathways related to the merged bionetwork. Solid lines between molecules show a direct physical relationship between molecules, whereas dash lines show indirect functional relationships.
